TPS3 (SGD:S000004874)
Organism: Saccharomyces cerevisiae S288C
Type: Gene Ontology causal activity model

Annotated activities:
- TPS3 has enzyme regulator activity [mutant phenotype: PMID 9837904]
- TPS3 acts in trehalose biosynthetic process [mutant phenotype: PMID 9837904]
Other statements:
- TPS3 (contributes to alpha,alpha-trehalose-phosphate synthase (UDP-forming) activity) [mutant phenotype: PMID 9837904]
- TPS3 (contributes to trehalose-phosphatase activity) [genetic interaction: PMID 9837904]
- TPS3 (located in cytoplasm) [high throughput direct assay: PMID 22842922]
- TPS3 (part of alpha,alpha-trehalose-phosphate synthase complex (UDP-forming)) [physical interaction: PMID 9837904]
- alpha,alpha-trehalose-phosphate synthase complex (UDP-forming)